MNXR175780: RXN-1064.c

Reaction: Alcohols (MNXM491162) + 18-hydroxy-9,10-epoxy-octadecanoate (MNXM5585) = 18-hydroxy-(9Z)-octadecenoate (MNXM5428) + A-LIPID-HYDROPEROXIDE (MNXM730052)
Not balanced or not checked.
Compounds:
- Alcohols (MNXM491162; seedM:cpd22318), HO*, charge 0, SMILES [*]O[H]
- 18-hydroxy-9,10-epoxy-octadecanoate (MNXM5585; chebi:137457), C18H33O4, charge -1, SMILES O=C([O-])CCCCCCCC1OC1CCCCCCCCO
- 18-hydroxy-(9Z)-octadecenoate (MNXM5428; chebi:78424), C18H33O3, charge -1, SMILES O=C([O-])CCCCCCC/C=C\CCCCCCCCO
- A-LIPID-HYDROPEROXIDE (MNXM730052; seedM:cpd22225), HO2*, charge 0, SMILES [*]OO[H]
EC numbers: 1.11.-.-

The same reaction in each source database:
- ModelSEED rxn20994 (RXN-1064.c): 18-Hydroxyoleate + A-LIPID-HYDROPEROXIDE = 9,10-Epoxy-18-hydroxystearate + Alcohols
- ModelSEED rxn20995 (RXN-1064.v): 18-Hydroxyoleate + A-LIPID-HYDROPEROXIDE = 9,10-Epoxy-18-hydroxystearate + Alcohols
